C32-Mycocerosyl-[acp]
KEGG compound C21393
Also called: (2R,4R,6R,8R)-2,4,6,8-Tetramethyloctacosanoyl-[acp]

[Properties]
* Formula: C32H63OSR

[Reactions]
* Eicosanoyl-CoA + 4 Methylmalonyl-CoA + 8 NADPH + 8 H+ + Acyl-carrier protein <=> C32-Mycocerosyl-[acp] + 5 CoA + 4 CO2 + 8 NADP+ + 4 H2O (R11450, EC 2.3.1.111)

[Cross-references]
* PubChem: 328082936
